Caption: Alterations of RBC glycolysis, the pentose phosphate pathway, and glutathione and one-carbon metabolism in isochronic and heterochronic parabiotic mice. Dots represent distinct biological replicates for isochronic young (Y)–young (red) or old (O)–old (green), or heterochronic Y–O mice with blood being drawn from the young mouse (blue) or the old mouse (light blue). * cross-talk between glutathione homeostasis and glyoxylate pathway. ** cross-talk between methionine and one-carbon metabolism.
Paper: Parabiosis Incompletely Reverses Aging-Induced Metabolic Changes and Oxidant Stress in Mouse Red Blood Cells. Evan J. Morrison, et al. Nutrients. 2019 Jun;11(6):1337. PMC6627295, F6
Pathway figure: Alterations of RBC glycolysis, the pentose phosphate pathway, and glutathione and one-carbon metabolism in isochronic and heterochronic parabiotic mice
